Pathway figure: The nitric oxide synthesis pathway: under normal oxygen parameters (normoxia), in the presence of NAPDH and cofactors such as BH4, FMN, FAD, and eNOS catalyze the conversion of L-arginine to L-citrulline and NO
Paper: Nitric Oxide and Hydrogen Sulfide Regulation of Ischemic Vascular Growth and Remodeling. Saranya Rajendran, et al. Compr Physiol. ;9(3):1213-1247. PMC6938731, F3

Caption: The nitric oxide synthesis pathway: under normal oxygen parameters (normoxia), in the presence of NAPDH and cofactors such as BH4, FMN, FAD, and eNOS catalyze the conversion of L-arginine to L-citrulline and NO. Further, one electron oxidation of NO catalyzed by ceruloplasmin in plasma and cytochrome c oxidase in tissues yields nitrite, further with relatively faster two-electron oxidation yielding nitrate by heme proteins in blood and tissues. In the absence of oxygen (hypoxia), nitrite is reduced by reductases, including xanthine oxidase, deoxyhemoglobin, deoxymyoglobin to produce NO. Further, oxidative stress leads to BH4 oxidation and eNOS uncoupling leading to superoxide production.
